A biochemical reaction

[Equation]
Formylanthranilate + H2O <=> Formate + Anthranilate

[Compounds]
* H2O (C00001, H2O)
* Formate (C00058, CH2O2)
* Anthranilate (C00108, C7H7NO2)
* Formylanthranilate (C05653, C8H7NO3)

[Substrate-product pairs]
* Anthranilate / Formylanthranilate (RC00263)
* Formate / Formylanthranilate (RC00323)

[Pathways]
* Tryptophan metabolism (map00380)
* Metabolic pathways (map01100)

The reaction described above: N-formylanthranilate amidohydrolase
KEGG reaction R00988

[Enzymes]
* arylformamidase (EC 3.5.1.9)

[Orthologs]
* arylformamidase (AFMID, K01432): human AFMID
* arylformamidase (kynB, K07130)
* kynurenine formamidase (BNA7, K14263): budding yeast BNA7
